AKR1D1 (Aldo-keto reductase family 1 member D1, P51857, 1), Homo sapiens

Lipid metabolism enzyme curated in SwissLipids (SLP:000001272). Curated reactions: 14.

1. NADPH + 7alpha,12alpha-dihydroxycholest-4-en-3-one + H+ => 7alpha,12alpha-dihydroxy-5beta-cholestan-3-one + NADP+ (RHEA:46633)
2. 7alpha-hydroxycholest-4-en-3-one + H+ + NADPH => NADP+ + 7alpha-hydroxy-5beta-cholestan-3-one (RHEA:46641)
3. cortisol + NADPH + H+ => 5beta-dihydrocortisol + NADP+ (RHEA:46645)
4. cortisone + NADPH + H(+) => 4,5beta-dihydrocortisone + NADP(+) (RHEA:14039)
5. cholest-4-en-3-one + NADPH + H(+) => 5beta-cholestan-3-one + NADP(+) (RHEA:11526)
6. H+ + NADPH + epitestosterone => 5beta-dihydroepitestosterone + NADP+ (RHEA:46653)
7. H+ + NADPH + androstenedione => NADP+ + 5beta-androstane-3,17-dione (RHEA:46657)
8. NADPH + progesterone + H+ => 5beta-pregnan-3,20-dione + NADP+ (RHEA:46661)
9. corticosterone + NADPH + H+ => 5beta-dihydrocorticosterone + NADP+ (RHEA:46665)
10. NADPH + H+ + 21-hydroxyprogesterone => 5beta-dihydrodeoxycorticosterone + NADP+ (RHEA:46669)
11. aldosterone + H+ + NADPH => NADP+ + 5beta-dihydroaldosterone (RHEA:46673)
12. H+ + 17beta-hydroxyandrosta-1,4-dien-3-one + NADPH => 17beta-hydroxy-5beta-androst-1-en-3-one + NADP+ (RHEA:47077)
13. NADPH + H+ + 17beta-hydroxyestr-4-en-3-one => 17beta-hydroxy-5beta-estran-3-one + NADP+ (RHEA:47081)
14. testosterone + NADPH + H(+) => 5beta-dihydrotestosterone + NADP(+) (RHEA:46638)